Terpenoid metabolism

Organism: Cryptosporidium muris RN66
Source: Library of Apicomplexan Metabolic Pathways (LAMP)

Terpenoids are produced from the 5-carbon isoprene units, isopentenyl diphosphate and dimethylallyl diphosphate. The pathway which produces the 5-carbon isoprene units is absent is Cryptosporidium species and need to be acquired from host. Terpenoids are used as precursors for production of sterols and steroids in animals. Some proteins have terpenoid moieties attached to them in order to enhance their attachment to membranes. This pathway produces polyprenyl pyrophosphate, undecaprenyl pyrophosphate and prenylated proteins such as S-geranylgeranyl protein as the end products of the pathway. This pathway is identical to the pathways of Plasmodium falciparum and Toxoplasma gondii.

Sources and fates of metabolites:
- substrate S-adenosylmethionine, from Methionine metabolism
- product S-adenosylhomocysteine, used in Methionine metabolism
- substrate Dimethylallyl-PP, from Host
- product Farnesyl-PP, used in N-glycan biosynthesis
- substrate Isopentenyl-PP, from Host

Enzymes:
- Methyltransferase, MiaB; EC Number: 2.1.1.-; Gene id: CMU_008420
- Farnesylpyrophosphate synthase (Dimethylallyl-PP transferase/Geranyl transferase); EC Number: 2.5.1.1; 2.5.1.10; Gene id: CMU_017570
- Protein farnesyltransferase; EC Number: 2.5.1.29; 2.5.1.58; Gene id: CMU_028740
- trans-pentaprenyltranstransferase/trans-hexaprenyltranstransferase/trans-octaprenyltranstransferase; EC Number: 2.5.1.30; 2.5.1.82; 2.5.1.84; Gene id: CMU_013790
- di-trans,poly-cis-decaprenylcistransferase; EC Number: 2.5.1.31; Gene id: CMU_028620
- Protein geranylgeranyltransferase type I; EC Number: 2.5.1.59; Gene id: CMU_008140
- Protein geranylgeranyltransferase type II; EC Number: 2.5.1.60; Gene id: CMU_019450
- tRNA isopentenyltransferase; EC Number: 2.5.1.75; Gene id: CMU_007290
- Inorganic diphosphatase; EC Number: 3.6.1.1; Gene id: CMU_028510
